Curated chemical-gene interactions, Comparative Toxicogenomics Database
Organism: Sus scrofa

Effects on cell and tissue processes:
- [deoxynivalenol affects regulation of cellular metabolic process] which results in decreased abundance of the compound, in Intestinal Mucosa, Cell Line (PMID 35307453)
- [deoxynivalenol affects regulation of metabolic process] which results in decreased abundance of the compound, in Serum (PMID 35307453)

Compound: aspartyl-phenylalanine (MeSH C045207)
